Biosynthesis of antibiotics in Ogataea polymorpha (part 1 of 2)
Subsystem of hanpo-GEM, a genome-scale metabolic model of Ogataea polymorpha. It holds 270 reactions and 215 genes.

- D-erythrose 4-phosphate + H2O + phosphoenolpyruvate => 7-phospho-2-dehydro-3-deoxy-D-arabino-heptonic acid + phosphate in the mitochondrion. 2-deoxy-D-arabino-heptulosonate 7-phosphate synthetase (EC 2.5.1.54), encoded by Hanpo2_50451 or Hanpo2_82913. KEGG R01826.
- (2S)-2-isopropyl-3-oxosuccinate + H+ => 4-methyl-2-oxopentanoate + CO2 in the cytoplasm. 2-oxo-4-methyl-3-carboxypentanoate decarboxylation (EC 2.6.1.42), encoded by Hanpo2_15169. KEGG R01652.
- 4-methyl-2-oxopentanoate + H+ => 3-methylbutanal + CO2 in the cytoplasm. 4-methyl-2-oxopentanoate decarboxylase (EC 4.1.1.-), encoded by Hanpo2_99052. PMID 12902239.
- 3-methylbutanal + H+ + NADH => isoamylol + NAD in the cytoplasm. aldehyde dehydrogenase (isoamyl alcohol, NAD) (EC 1.1.1.-, 1.1.1.1, 1.1.1.284), encoded by Hanpo2_15412 or Hanpo2_82460 or Hanpo2_97210. PMID 12702265. KEGG R05685.
- 3-methylbutanal + H+ + NADPH => isoamylol + NADP(+) in the cytoplasm. aldehyde dehydrogenase (isoamyl alcohol, NADP) (EC 1.1.1.2), encoded by Hanpo2_15478 or Hanpo2_15480 or Hanpo2_16382 or Hanpo2_16921 or Hanpo2_81378. PMID 11742541, 12423374. KEGG R05686.
- acetaldehyde + H2O + NADP(+) => acetate + 2 H+ + NADPH in the cytoplasm. aldehyde dehydrogenase (acetaldehyde, NADP) (EC 1.2.1.4), encoded by Hanpo2_16609 or Hanpo2_16764 or Hanpo2_50694 or Hanpo2_92047 or Hanpo2_92307 or Hanpo2_94101. PMID 15256563. KEGG R00711.
- acetate + ATP + CoA => acetyl-CoA + AMP + diphosphate in the cytoplasm. acetyl-CoA synthetase (EC 6.2.1.1), encoded by Hanpo2_15301 or Hanpo2_15387. PMID 8910545. KEGG R00235.
- 2 acetyl-CoA <=> acetoacetyl-CoA + CoA in the cytoplasm. acetyl-CoA C-acetyltransferase (EC 2.3.1.9), encoded by Hanpo2_16634.
- acetoacetyl-CoA + acetyl-CoA + H2O => 3-hydroxy-3-methylglutaryl-CoA + CoA + H+ in the cytoplasm. hydroxymethylglutaryl CoA synthase (EC 2.3.3.10), encoded by Hanpo2_16399. KEGG R01978.
- 3-hydroxy-3-methylglutaryl-CoA + 2 H+ + 2 NADPH => (R)-mevalonate + CoA + 2 NADP(+) in the cytoplasm. hydroxymethylglutaryl CoA reductase (EC 1.1.1.34), encoded by Hanpo2_15791. KEGG R02082.
- (R)-mevalonate + CTP => (R)-5-phosphomevalonic acid + CDP + H+ in the cytoplasm. mevalonate kinase (ctp) (EC 2.7.1.36), encoded by ERG12.
- (R)-5-phosphomevalonic acid + ATP => (R)-5-diphosphomevalonic acid + ADP in the cytoplasm. phosphomevalonate kinase (EC 2.7.4.2), encoded by Hanpo2_88509. KEGG R03245.
- (R)-5-diphosphomevalonic acid + ATP => ADP + CO2 + isopentenyl diphosphate + phosphate in the cytoplasm. mevalonate pyrophoshate decarboxylase (EC 4.1.1.33), encoded by Hanpo2_97594. KEGG R01121.
- isopentenyl diphosphate + prenyl diphosphate(3-) => diphosphate + geranyl diphosphate in the cytoplasm. dimethylallyltranstransferase (EC 2.5.1.1, 2.5.1.10), encoded by Hanpo2_17093. KEGG R01658.
- geranyl diphosphate + isopentenyl diphosphate => farnesyl diphosphate + diphosphate in the cytoplasm. geranyltranstransferase (EC 2.5.1.1, 2.5.1.10), encoded by Hanpo2_17093. KEGG R02003.
- farnesyl diphosphate + isopentenyl diphosphate => geranylgeranyl diphosphate + diphosphate in the cytoplasm. farnesyltranstransferase (EC 2.5.1.-, 2.5.1.1, 2.5.1.10, 2.5.1.29), encoded by Hanpo2_10669. PMID 7665600. KEGG R02061.
- 2 farnesyl diphosphate + H+ + NADPH => 2 diphosphate + NADP(+) + squalene in the cytoplasm. squalene synthase (EC 2.5.1.21), encoded by Hanpo2_17472. KEGG R06223.
- H2O + indol-3-ylacetaldehyde + NADP(+) => 2 H+ + indole-3-acetate + NADPH in the cytoplasm. aldehyde dehydrogenase (indole-3-acetaldehyde, NADP) (EC 1.2.1.4), encoded by Hanpo2_16609 or Hanpo2_16764 or Hanpo2_50694 or Hanpo2_92047 or Hanpo2_92307 or Hanpo2_94101.
- NADP(+) + zymosterol intermediate 1c => CO2 + H+ + NADPH + zymosterol intermediate 2 in the cytoplasm. C-3 sterol dehydrogenase (EC 1.1.1.170), encoded by Hanpo2_95311. PMID 22194828.
- H+ + NADPH + zymosterol intermediate 2 => NADP(+) + zymosterol in the cytoplasm. C-3 sterol keto reductase (zymosterol) (EC 1.1.1.270), encoded by Hanpo2_94362.
- D-glucose 6-phosphate + NADP(+) => 6-O-phosphono-D-glucono-1,5-lactone + H+ + NADPH in the cytoplasm. glucose 6-phosphate dehydrogenase (EC 1.1.1.49), encoded by Hanpo2_16324. PMID 2269430. KEGG R00835.
- 6-O-phosphono-D-glucono-1,5-lactone + H2O => 6-phospho-D-gluconate + H+ in the cytoplasm. 6-phosphogluconolactonase (EC 3.1.1.31), encoded by Hanpo2_75091 or Hanpo2_91784. PMID 14454532. KEGG R02035.
- 6-phospho-D-gluconate + NADP(+) => CO2 + D-ribulose 5-phosphate + NADPH in the cytoplasm. phosphogluconate dehydrogenase (EC 1.1.1.44), encoded by Hanpo2_17455. PMID 24626. KEGG R01528.
- D-ribulose 5-phosphate <=> ribose-5-phosphate in the cytoplasm. ribose-5-phosphate isomerase (EC 5.3.1.6), encoded by Hanpo2_15401 or Hanpo2_6412. PMID 9763699.
- alpha-D-ribose 1-phosphate(2-) <=> ribose-5-phosphate in the cytoplasm. phosphopentomutase (EC 5.4.2.2, 5.4.2.7), encoded by Hanpo2_102034 or Hanpo2_75847.
- ATP + ribose-5-phosphate => AMP + H+ + PRPP in the cytoplasm. phosphoribosylpyrophosphate synthetase (EC 2.7.6.1), encoded by ((Hanpo2_101532 or Hanpo2_81312 or Hanpo2_82340 or Hanpo2_91557) and (Hanpo2_101532 or Hanpo2_81312 or Hanpo2_82340 or Hanpo2_91557)) or ((Hanpo2_101532 or Hanpo2_81312 or Hanpo2_82340 or Hanpo2_91557) and (Hanpo2_101532 or Hanpo2_81312 or Hanpo2_82340 or Hanpo2_91557)) or ((Hanpo2_101532 or Hanpo2_81312 or Hanpo2_82340 or Hanpo2_91557) and (Hanpo2_101532 or Hanpo2_81312 or Hanpo2_82340 or Hanpo2_91557)) or ((Hanpo2_101532 or Hanpo2_81312 or Hanpo2_82340 or Hanpo2_91557) and (Hanpo2_101532 or Hanpo2_91557)) or ((Hanpo2_101532 or Hanpo2_81312 or Hanpo2_82340 or Hanpo2_91557) and (Hanpo2_101532 or Hanpo2_91557)). PMID 10212224.
- anthranilate + PRPP => diphosphate + N-(5-phospho-beta-D-ribosyl)anthranilate in the cytoplasm. anthranilate phosphoribosyltransferase (EC 2.4.2.18), encoded by Hanpo2_77840. KEGG R01073.
- N-(5-phospho-beta-D-ribosyl)anthranilate => 1-(2-carboxyphenylamino)-1-deoxy-D-ribulose 5-phosphate in the cytoplasm. phosphoribosylanthranilate isomerase (EC 5.3.1.24), encoded by Hanpo2_81232. PMID 348687. KEGG R03509.
- 1-(2-carboxyphenylamino)-1-deoxy-D-ribulose 5-phosphate + H+ => 1-C-(indol-3-yl)glycerol 3-phosphate + CO2 + H2O in the cytoplasm. indole-3-glycerol-phosphate synthase (EC 4.1.1.48, 4.1.3.27), encoded by Hanpo2_16316. PMID 6323449. KEGG R03508.
- 1-C-(indol-3-yl)glycerol 3-phosphate + L-serine => glyceraldehyde 3-phosphate + H2O + L-tryptophan in the cytoplasm. tryptophan synthase (indoleglycerol phosphate) (EC 4.2.1.20), encoded by Hanpo2_17363. PMID 6342605.
- D-fructose 1,6-bisphosphate <=> dihydroxyacetone phosphate + glyceraldehyde 3-phosphate in the cytoplasm. fructose-bisphosphate aldolase (EC 4.1.2.13), encoded by Hanpo2_100096. PMID 8435847.
- D-fructose 1-phosphate <=> D-glyceraldehyde + dihydroxyacetone phosphate in the cytoplasm. D-fructose 1-phosphate D-glyceraldehyde-3-phosphate-lyase (EC 4.1.2.13), encoded by Hanpo2_100096. KEGG R02568.
- sedoheptulose 1,7-bisphosphate <=> D-erythrose 4-phosphate + dihydroxyacetone phosphate in the cytoplasm. sedoheptulose 1,7-bisphosphate D-glyceraldehyde-3-phosphate-lyase (EC 4.1.2.13), encoded by Hanpo2_100096. KEGG R01829.
- D-erythrose 4-phosphate + H2O + phosphoenolpyruvate => 7-phospho-2-dehydro-3-deoxy-D-arabino-heptonic acid + phosphate in the cytoplasm. 3-deoxy-D-arabino-heptulosonate 7-phosphate synthetase (EC 2.5.1.54), encoded by Hanpo2_50451 or Hanpo2_82913. PMID 2880280. KEGG R01826.
- 7-phospho-2-dehydro-3-deoxy-D-arabino-heptonic acid => 3-dehydroquinate + phosphate in the cytoplasm. 3-dehydroquinate synthase (EC 1.1.1.25, 2.5.1.19, 2.7.1.71, 4.2.1.10, 4.2.3.4), encoded by Hanpo2_15984. PMID 6355828. KEGG R03083.
- 3-dehydroquinate => 3-dehydroshikimate + H2O in the cytoplasm. 3-dehydroquinate dehydratase (EC 1.1.1.25, 2.5.1.19, 2.7.1.71, 4.2.1.10, 4.2.3.4), encoded by Hanpo2_15984. KEGG R03084.
- 3-dehydroshikimate + H+ + NADPH => NADP(+) + shikimate in the cytoplasm. shikimate dehydrogenase (EC 1.1.1.25, 2.5.1.19, 2.7.1.71, 4.2.1.10, 4.2.3.4), encoded by Hanpo2_15984. PMID 6355828. KEGG R02413.
- isocitrate + NADP(+) <=> 2-oxoglutarate + CO2 + NADPH in the cytoplasm. isocitrate dehydrogenase (NADP) (EC 1.1.1.42), encoded by Hanpo2_16487 or Hanpo2_75230. PMID 9175438.
- 2-oxoadipic acid + L-glutamate <=> 2-oxoglutarate + L-2-aminoadipate in the cytoplasm. 2-aminoadipate transaminase (EC 2.6.1.39, 2.6.1.57, 2.6.1.7), encoded by Hanpo2_100208 or Hanpo2_15646 or Hanpo2_17449 or Hanpo2_81781 or Hanpo2_98096. PMID 10714900, 19342587. KEGG R01939.
- 2-oxoglutarate + L-aspartate <=> L-glutamate + oxaloacetate in the cytoplasm. aspartate transaminase (EC 2.6.1.1), encoded by Hanpo2_15884 or Hanpo2_96725. PMID 1859361. KEGG R00355.
- ATP + L-glutamate => ADP + L-gamma-glutamyl phosphate in the cytoplasm. glutamate 5-kinase (EC 2.7.2.11), encoded by Hanpo2_44689. KEGG R00239.
- H+ + L-gamma-glutamyl phosphate + NADPH => L-glutamic 5-semialdehyde + NADP(+) + phosphate in the cytoplasm. glutamate-5-semialdehyde dehydrogenase (EC 1.2.1.41), encoded by Hanpo2_16996. KEGG R03313.
- NADP(+) + prephenate => 3-(4-hydroxyphenyl)pyruvate + CO2 + NADPH in the cytoplasm. prephenate dehydrogenase (NADP) (EC 1.3.1.13), encoded by Hanpo2_82973. PMID 2697638. KEGG R01730.
- 3-(4-hydroxyphenyl)pyruvate + L-glutamate <=> 2-oxoglutarate + L-tyrosine in the cytoplasm. tyrosine transaminase (EC 2.6.1.39, 2.6.1.57), encoded by Hanpo2_17449 or Hanpo2_98096 or OLD_rhto_RHTO_01136. PMID 9491082, 9491083. KEGG R00734.
- 2-oxoglutarate + H+ + L-glutamine + NADH => 2 L-glutamate + NAD in the cytoplasm. glutamate synthase (NADH2) (EC 1.4.1.14), encoded by Hanpo2_16907. PMID 9657994. KEGG R00093.
- 3-(imidazol-4-yl)-2-oxopropyl dihydrogen phosphate + L-glutamate => 2-oxoglutarate + L-histidinol phosphate in the cytoplasm. histidinol-phosphate transaminase (EC 2.6.1.9), encoded by Hanpo2_102119. KEGG R03243.
- 2-oxoglutarate + L-isoleucine <=> (S)-3-methyl-2-oxopentanoate + L-glutamate in the cytoplasm. isoleucine transaminase (EC 2.6.1.42), encoded by Hanpo2_15169. PMID 8798704. KEGG R02199.
- (S)-3-methyl-2-oxopentanoate + H+ => 2-methylbutanal + CO2 in the cytoplasm. 3-methyl-2-oxopentanoate decarboxylase (EC 4.1.1.-, 4.1.1.1, 4.1.1.43, 4.1.1.74), encoded by Hanpo2_13455 or Hanpo2_95297 or Hanpo2_99052. PMID 12902239. KEGG R03894.
- 2-methylbutanal + H+ + NADH => 2-methylbutanol + NAD in the cytoplasm. aldehyde dehydrogenase (2-methylbutanol, NAD) (EC 1.1.1.-, 1.1.1.1, 1.1.1.284), encoded by Hanpo2_15412 or Hanpo2_82460 or Hanpo2_97210. PMID 12702265.
- 2-methylbutanal + H+ + NADPH => 2-methylbutanol + NADP(+) in the cytoplasm. aldehyde dehydrogenase (2-methylbutanol, NADP) (EC 1.1.1.-, 1.1.1.2), encoded by Hanpo2_15351 or Hanpo2_15478 or Hanpo2_15480 or Hanpo2_15489 or Hanpo2_15624 or Hanpo2_16382 or Hanpo2_16387 or Hanpo2_16921 or Hanpo2_17038 or Hanpo2_81143 or Hanpo2_81378. PMID 12210903, 12423374.
- 2-oxoglutarate + L-leucine <=> 4-methyl-2-oxopentanoate + L-glutamate in the cytoplasm. leucine transaminase (EC 2.6.1.42), encoded by Hanpo2_15169. PMID 9748245. KEGG R01090.
- 2-oxoglutarate + L-phenylalanine <=> keto-phenylpyruvate + L-glutamate in the cytoplasm. phenylalanine transaminase (EC 2.6.1.39, 2.6.1.57), encoded by Hanpo2_17449 or Hanpo2_98096 or OLD_rhto_RHTO_01136. PMID 9491082, 9491083. KEGG R00694.
- L-phenylalanine + pyruvate <=> keto-phenylpyruvate + L-alanine in the cytoplasm. phenylalanine transaminase (EC 2.6.1.57, 2.6.1.7), encoded by Hanpo2_17449. PMID 9491082, 9491083. KEGG R00694.
- keto-phenylpyruvate + L-tryptophan => indole-3-pyruvate + L-phenylalanine in the cytoplasm. tryptophan transaminase (EC 2.6.1.57, 2.6.1.7), encoded by Hanpo2_17449. PMID 9491082, 9491083. KEGG R00684.
- H+ + indole-3-pyruvate => CO2 + indol-3-ylacetaldehyde in the cytoplasm. indole-3-pyruvate decarboxylase (EC 4.1.1.-, 4.1.1.1, 4.1.1.43, 4.1.1.74), encoded by Hanpo2_13455 or Hanpo2_95297 or Hanpo2_99052. PMID 12902239. KEGG R01974.
- H+ + indol-3-ylacetaldehyde + NADH => NAD + tryptophol in the cytoplasm. aldehyde dehydrogenase (tryptophol, NAD) (EC 1.1.1.-, 1.1.1.1, 1.1.1.284), encoded by Hanpo2_15412 or Hanpo2_82460 or Hanpo2_97210. PMID 12702265. KEGG R02679.
- glyoxylate + L-alanine => L-glycine + pyruvate in the cytoplasm. alanine glyoxylate aminotransferase (EC 2.6.1.44), encoded by Hanpo2_99179. KEGG R00369.
- L-serine + THF <=> 5,10-methylenetetrahydrofolate + H2O + L-glycine in the cytoplasm. glycine hydroxymethyltransferase (EC 2.1.2.1), encoded by Hanpo2_16103 or Hanpo2_24994. PMID 8852837. KEGG R00945.
- 5-phosphoribosylamine + ATP + L-glycine => 5-phospho-ribosyl-glycineamide + ADP + H+ + phosphate in the cytoplasm. phosphoribosylglycinamidine synthetase (EC 6.3.3.1, 6.3.4.13), encoded by Hanpo2_7687. KEGG R04144.
- 10-formyl-THF + 5-phospho-ribosyl-glycineamide => 5'-phosphoribosyl-N-formylglycineamide + H+ + THF in the cytoplasm. glycinamide ribotide transformylase (EC 2.1.2.2), encoded by Hanpo2_16943. KEGG R04325.
- 5'-phosphoribosyl-N-formylglycineamide + ATP + H2O + L-glutamine => 5'-phosphoribosyl-N-formylglycineamidine + ADP + H+ + L-glutamate + phosphate in the cytoplasm. 5'-phosphoribosylformyl glycinamidine synthetase (EC 6.3.5.3), encoded by Hanpo2_84264. KEGG R04463.
- 5'-phosphoribosyl-N-formylglycineamidine + ATP => 5'-phosphoribosyl-5-aminoimidazole + ADP + 2 H+ + phosphate in the cytoplasm. phopshoribosylaminoimidazole synthetase (EC 6.3.3.1, 6.3.4.13), encoded by Hanpo2_7687. KEGG R04208.
- 3-phospho-hydroxypyruvate + L-glutamate => 2-oxoglutarate + 3-phospho-serine in the cytoplasm. phosphoserine transaminase (EC 2.6.1.52), encoded by Hanpo2_87507. PMID 8017107. KEGG R04173.
- 2-oxoglutarate + erythro-4-hydroxy-L-glutamic acid => 4-hydroxy-2-oxoglutarate + L-glutamate in the cytoplasm. L-erythro-4-hydroxyglutamate:2-oxoglutarate aminotransferase (EC 2.6.1.1), encoded by Hanpo2_15884 or Hanpo2_96725.
- H+ + L-allysine + L-glutamate + NADPH => H2O + L-saccharopine + NADP(+) in the cytoplasm. saccharopine dehydrogenase (NADP, L-glutamate forming) (EC 1.5.1.10), encoded by Hanpo2_77849. PMID 3123231. KEGG R02315.
- H2O + L-saccharopine + NAD => 2-oxoglutarate + H+ + L-lysine + NADH in the cytoplasm. saccharopine dehydrogenase (NAD, L-lysine forming) (EC 1.5.1.7), encoded by Hanpo2_103592. PMID 3928261. KEGG R00715.
- 2-oxoglutarate + ornithine => L-glutamate + L-glutamic 5-semialdehyde in the cytoplasm. ornithine transaminase (EC 2.6.1.13), encoded by Hanpo2_100225 or Hanpo2_14125 or Hanpo2_17039.
- 2-oxoglutarate + L-valine <=> 3-methyl-2-oxobutanoate + L-glutamate in the cytoplasm. valine transaminase (EC 2.6.1.42), encoded by Hanpo2_15169. PMID 9748245. KEGG R01214.
- 3-methyl-2-oxobutanoate + H+ => CO2 + isobutyraldehyde in the cytoplasm. 3-methyl-2-oxobutanoate decarboxylase (EC 4.1.1.-, 4.1.1.1, 4.1.1.43, 4.1.1.74), encoded by Hanpo2_13455 or Hanpo2_95297 or Hanpo2_99052. PMID 12902239.
- H+ + isobutyraldehyde + NADH => isobutanol + NAD in the cytoplasm. aldehyde dehydrogenase (isobutyl alcohol, NAD) (EC 1.1.1.-, 1.1.1.1, 1.1.1.284), encoded by Hanpo2_15412 or Hanpo2_82460 or Hanpo2_97210. PMID 12702265.
- H+ + isobutyraldehyde + NADPH => isobutanol + NADP(+) in the cytoplasm. aldehyde dehydrogenase (isobutyl alcohol, NADP) (EC 1.1.1.2), encoded by Hanpo2_15478 or Hanpo2_15480 or Hanpo2_16382 or Hanpo2_16921 or Hanpo2_81378. PMID 11742541, 12423374.
- 2-oxoglutarate + L-tryptophan => indole-3-pyruvate + L-glutamate in the cytoplasm. tryptophan transaminase (EC 2.6.1.39, 2.6.1.57), encoded by Hanpo2_17449 or Hanpo2_98096 or OLD_rhto_RHTO_01136. PMID 9491082, 9491083. KEGG R00684.
- 3-phospho-serine + H2O => L-serine + phosphate in the cytoplasm. phosphoserine phosphatase (L-serine) (EC 3.1.3.3), encoded by Hanpo2_15453. PMID 1326413. KEGG R00582.
- L-homocysteine + L-serine => H2O + L-cystathionine in the cytoplasm. cystathionine beta-synthase (EC 4.2.1.22), encoded by Hanpo2_103496 or Hanpo2_23954. PMID 10766767. KEGG R01290.
- H2O + L-cystathionine => 2-oxobutanoate + ammonium + L-cysteine in the cytoplasm. cystathionine g-lyase (EC 4.4.1.1), encoded by Hanpo2_47169 or OLD_rhto_RHTO_01498. PMID 1577698.
- L-cysteine + O-acetyl-L-homoserine => acetate + H+ + L-cystathionine in the cytoplasm. cystathionine gamma-synthase (EC 2.5.1.48), encoded by Hanpo2_15783. PMID 10821189. KEGG R03217.
- L-cysteine + O-succinyl-L-homoserine <=> H+ + L-cystathionine + succinate in the cytoplasm. O-succinylhomoserine lyase (L-cysteine) (EC 4.4.1.1), encoded by Hanpo2_15783 or Hanpo2_47169 or OLD_rhto_RHTO_01498. PMID 8511969. KEGG R03260.
- 10-formyl-THF + AICAR <=> phosphoribosyl-formamido-carboxamide + THF in the cytoplasm. phosphoribosylaminoimidazolecarboxamide formyltransferase (EC 2.1.2.3, 3.5.4.10), encoded by Hanpo2_15686. KEGG R04560.
- phosphoribosyl-formamido-carboxamide <=> H2O + IMP in the cytoplasm. inosine monophosphate cyclohydrolase (EC 2.1.2.3, 3.5.4.10), encoded by Hanpo2_15686. KEGG R01127.
- H+ + pyruvate => acetaldehyde + CO2 in the cytoplasm. pyruvate decarboxylase (EC 4.1.1.-, 4.1.1.1, 4.1.1.43, 4.1.1.74), encoded by Hanpo2_13455 or Hanpo2_95297 or Hanpo2_99052. KEGG R00224.
- 2 acetaldehyde => (R)-acetoin in the cytoplasm. acetaldehyde condensation (EC 4.1.1.-, 4.1.1.1, 4.1.1.43, 4.1.1.74), encoded by Hanpo2_13455 or Hanpo2_95297 or Hanpo2_99052. PMID 12902239.
- acetaldehyde + H+ + pyruvate => (R)-acetoin + CO2 in the cytoplasm. pyruvate decarboxylase (acetoin-forming) (EC 4.1.1.-, 4.1.1.1, 4.1.1.43, 4.1.1.74), encoded by Hanpo2_13455 or Hanpo2_95297 or Hanpo2_99052. PMID 12902239.
- acetaldehyde + H+ + NADH => ethanol + NAD in the cytoplasm. alcohol dehydrogenase, (acetaldehyde to ethanol) (EC 1.1.1.1), encoded by Hanpo2_15412 or Hanpo2_82460. PMID 12499363. KEGG R00754.
- ethanol + NAD => acetaldehyde + H+ + NADH in the cytoplasm. alcohol dehydrogenase (ethanol to acetaldehyde) (EC 1.1.1.1), encoded by Hanpo2_15412 or Hanpo2_82460 or OLD_rhto_RHTO_00513. PMID 12702265. KEGG R00754.
- 3-(4-hydroxyphenyl)pyruvate + L-alanine <=> L-tyrosine + pyruvate in the cytoplasm. tyrosine transaminase (EC 2.6.1.57, 2.6.1.7), encoded by Hanpo2_17449. PMID 9491082, 9491083. KEGG R00734.
- (S)-malate + NAD <=> H+ + NADH + oxaloacetate in the cytoplasm. malate dehydrogenase, cytoplasmic (EC 1.1.1.37), encoded by Hanpo2_16957 or Hanpo2_83598. PMID 11914276. KEGG R00342.
- ATP + oxaloacetate => ADP + CO2 + phosphoenolpyruvate in the cytoplasm. phosphoenolpyruvate carboxykinase (EC 4.1.1.49), encoded by Hanpo2_9224. KEGG R00341.
- 3-phosphoshikimic acid + phosphoenolpyruvate => 5-O-(1-carboxyvinyl)-3-phosphoshikimic acid + phosphate in the cytoplasm. 3-phosphoshikimate 1-carboxyvinyltransferase (EC 1.1.1.25, 2.5.1.19, 2.7.1.71, 4.2.1.10, 4.2.3.4), encoded by Hanpo2_15984. PMID 6355828. KEGG R03460.
- 5-O-(1-carboxyvinyl)-3-phosphoshikimic acid => chorismate + phosphate in the cytoplasm. chorismate synthase (EC 4.2.3.5), encoded by Hanpo2_48315. PMID 8971708. KEGG R01714.
- chorismate + L-glutamine => anthranilate + H+ + L-glutamate + pyruvate in the cytoplasm. anthranilate synthase (EC 4.1.3.27), encoded by Hanpo2_17033 and Hanpo2_16316. PMID 8001582. KEGG R00986.
- chorismate => prephenate in the cytoplasm. chorismate mutase (EC 5.4.99.5), encoded by Hanpo2_16504. PMID 3027508. KEGG R01715.
- H+ + prephenate => CO2 + H2O + keto-phenylpyruvate in the cytoplasm. prephenate dehydratase (EC 4.2.1.51), encoded by PHA2. PMID 7502583. KEGG R01373.
- 2-phospho-D-glyceric acid <=> H2O + phosphoenolpyruvate in the cytoplasm. enolase (EC 4.2.1.11), encoded by Hanpo2_25347. PMID 7520111. KEGG R00658.
- ADP + H+ + phosphoenolpyruvate => ATP + pyruvate in the cytoplasm. pyruvate kinase (EC 2.7.1.40), encoded by Hanpo2_15725. PMID 6185493. KEGG R00200.
- ATP + H+ + L-2-aminoadipate + NADPH => AMP + diphosphate + L-allysine + NADP(+) in the cytoplasm. L-aminoadipate-semialdehyde dehydrogenase (NADPH) (EC 1.2.1.31, 1.2.1.95, 2.7.8.7), encoded by Hanpo2_15468 and OLD_sce_YGL154C. PMID 3928261.
- ATP + shikimate => 3-phosphoshikimic acid + ADP + H+ in the cytoplasm. shikimate kinase (EC 1.1.1.25, 2.5.1.19, 2.7.1.71, 4.2.1.10, 4.2.3.4), encoded by Hanpo2_15984. PMID 6355828. KEGG R02412.
- glyceraldehyde 3-phosphate + sedoheptulose 7-phosphate <=> D-erythrose 4-phosphate + D-fructose 6-phosphate in the cytoplasm. transaldolase (EC 2.2.1.2), encoded by Hanpo2_17502 or Hanpo2_17504. PMID 8300619.
- D-erythrose 4-phosphate + D-xylulose 5-phosphate <=> D-fructose 6-phosphate + glyceraldehyde 3-phosphate in the cytoplasm. transketolase 2 (EC 2.2.1.1), encoded by Hanpo2_103232 or Hanpo2_16032 or Hanpo2_95557.
- D-glucose 6-phosphate <=> D-fructose 6-phosphate in the cytoplasm. glucose-6-phosphate isomerase (EC 5.3.1.9), encoded by Hanpo2_15567. PMID 8435847. KEGG R00771.
- D-fructose 6-phosphate + L-glutamine => alpha-D-glucosamine 6-phosphate + L-glutamate in the cytoplasm. glutamine-fructose-6-phosphate transaminase (EC 2.6.1.16), encoded by Hanpo2_84591. PMID 2656689. KEGG R00768.
- alpha-D-glucosamine 1-phosphate <=> alpha-D-glucosamine 6-phosphate in the cytoplasm. phosphoglucosamine mutase (EC 5.4.2.3), encoded by Hanpo2_75900. PMID 8174553. KEGG R02060.
- D-mannose 6-phosphate <=> D-fructose 6-phosphate in the cytoplasm. mannose-6-phosphate isomerase (EC 5.3.1.8), encoded by Hanpo2_89623. KEGG R00772.
- ATP + D-fructose 6-phosphate => ADP + D-fructose 1,6-bisphosphate + H+ in the cytoplasm. phosphofructokinase (EC 2.7.1.11), encoded by (Hanpo2_15722 or Hanpo2_16992) or ((Hanpo2_15722 or Hanpo2_16992) and (Hanpo2_15722 or Hanpo2_16992)). PMID 3007939. KEGG R00756.
- D-fructose 1,6-bisphosphate + H2O => D-fructose 6-phosphate + phosphate in the cytoplasm. fructose-bisphosphatase (EC 3.1.3.11), encoded by Hanpo2_16585. KEGG R00762.
- glyceraldehyde 3-phosphate + NAD + phosphate <=> 1,3-bisphospho-D-glycerate + H+ + NADH in the cytoplasm. glyceraldehyde-3-phosphate dehydrogenase (EC 1.2.1.12), encoded by Hanpo2_89929 or OLD_rhto_RHTO0S_19e00408g. PMID 3905788.
- 1,3-bisphospho-D-glycerate <=> 2,3-bisphospho-D-glyceric acid + H+ in the cytoplasm. diphosphoglyceromutase (EC 5.4.2.11), encoded by Hanpo2_11645 or Hanpo2_82924 or OLD_rhto_RHTO_04793. PMID 6313356. KEGG R01662.
- 1,3-bisphospho-D-glycerate + ADP <=> 3-phosphonato-D-glycerate(3-) + ATP in the cytoplasm. phosphoglycerate kinase (EC 2.7.2.3), encoded by Hanpo2_102344 or OLD_rhto_RHTO0S_30e00254g. PMID 6347186. KEGG R01512.
- 3-phosphonato-D-glycerate(3-) + NAD => 3-phospho-hydroxypyruvate + H+ + NADH in the cytoplasm. phosphoglycerate dehydrogenase (EC 1.1.1.399, 1.1.1.95), encoded by Hanpo2_17060 or OLD_rhto_RHTO_07093. PMID 12525494. KEGG R01513.
- 3-phosphonato-D-glycerate(3-) <=> 2-phospho-D-glyceric acid in the cytoplasm. phosphoglycerate mutase (EC 5.4.2.11), encoded by Hanpo2_11645 or Hanpo2_15189 or Hanpo2_82924 or OLD_rhto_RHTO_04793. PMID 3033435. KEGG R01518.
- D-xylulose 5-phosphate + ribose-5-phosphate <=> glyceraldehyde 3-phosphate + sedoheptulose 7-phosphate in the cytoplasm. transketolase 1 (EC 2.2.1.1), encoded by Hanpo2_103232 or Hanpo2_16032 or Hanpo2_95557. PMID 8268320.
- dihydroxyacetone phosphate <=> glyceraldehyde 3-phosphate in the cytoplasm. triose-phosphate isomerase (EC 5.3.1.1), encoded by Hanpo2_44849. PMID 6759603.
- ATP + sedoheptulose 7-phosphate => ADP + H+ + sedoheptulose 1,7-bisphosphate in the cytoplasm. phosphofructokinase (s7p) (EC 2.7.1.11), encoded by (Hanpo2_15722 or Hanpo2_16992) or ((Hanpo2_15722 or Hanpo2_16992) and (Hanpo2_15722 or Hanpo2_16992)). KEGG R01843.
- sedoheptulose 1,7-bisphosphate => phosphate + sedoheptulose 7-phosphate in the cytoplasm. sedoheptulose bisphosphatase (EC 3.1.3.37), encoded by Hanpo2_98346. PMID 21663798, 22672422. KEGG R01845.
- H2O + L-glutamine + PRPP => 5-phosphoribosylamine + diphosphate + L-glutamate in the cytoplasm. phosphoribosylpyrophosphate amidotransferase (EC 2.4.2.14), encoded by Hanpo2_15618. KEGG R01072.
- D-ribulose 5-phosphate <=> D-xylulose 5-phosphate in the cytoplasm. ribulose 5-phosphate 3-epimerase (EC 5.1.3.1), encoded by Hanpo2_48948. PMID 9032985. KEGG R01529.
- S-adenosyl-L-methionine + zymosterol => fecosterol + H+ + S-adenosyl-L-homocysteine in the cytoplasm. S-adenosyl-methionine delta-24-sterol-c-methyltransferase (EC 2.1.1.41), encoded by Hanpo2_98634. KEGG R04427.
- fecosterol => episterol in the cytoplasm. C-8 sterol isomerase (EC 5.-.-.-), encoded by Hanpo2_11793. KEGG R07497.
- episterol + H+ + NADPH + oxygen => ergosta-5,7,24(28)-trien-3beta-ol + 2 H2O + NADP(+) in the cytoplasm. C-5 sterol desaturase (EC 1.14.19.20), encoded by Hanpo2_76469.
- ergosta-5,7,24(28)-trien-3beta-ol + H+ + NADPH + oxygen => ergosta-5,7,22,24(28)-tetraen-3beta-ol + 2 H2O + NADP(+) in the cytoplasm. C-22 sterol desaturase (NADP) (EC 1.14.19.41), encoded by Hanpo2_98776.
- isopentenyl diphosphate <=> prenyl diphosphate(3-) in the cytoplasm. isopentenyl-diphosphate D-isomerase (EC 5.3.3.2), encoded by Hanpo2_15154. KEGG R01123.
- ATP + CDP => ADP + CTP in the cytoplasm. nucleoside diphosphate kinase (EC 2.7.4.6), encoded by Hanpo2_16755. KEGG R00570.
- (R)-mevalonate + GTP => (R)-5-phosphomevalonic acid + GDP + H+ in the cytoplasm. mevalonate kinase (gtp) (EC 2.7.1.36), encoded by ERG12.
- acetyl-CoA + L-homoserine => CoA + O-acetyl-L-homoserine in the cytoplasm. homoserine O-trans-acetylase (EC 2.3.1.31), encoded by Hanpo2_15255 or Hanpo2_22750. PMID 16232856. KEGG R01776.
- (2S)-2-isopropyl-3-oxosuccinate + H+ => 4-methyl-2-oxopentanoate + CO2 in the mitochondrion. 2-oxo-4-methyl-3-carboxypentanoate decarboxylation (EC 2.6.1.42), encoded by Hanpo2_15169. KEGG R01652.
- 2-oxoglutarate + L-leucine <=> 4-methyl-2-oxopentanoate + L-glutamate in the mitochondrion. leucine transaminase (EC 2.6.1.42), encoded by Hanpo2_15169. PMID 8798704. KEGG R01090.
- 2-acetamido-5-oxopentanoate + L-glutamate => 2-oxoglutarate + N(2)-acetyl-L-ornithine in the mitochondrion. acteylornithine transaminase (EC 2.6.1.11), encoded by Hanpo2_97907. KEGG R02283.
- 2-oxoglutarate + L-isoleucine <=> (S)-3-methyl-2-oxopentanoate + L-glutamate in the mitochondrion. isoleucine transaminase (EC 2.6.1.42), encoded by Hanpo2_15169. PMID 8798704. KEGG R02199.
- L-glutamate + oxaloacetate => 2-oxoglutarate + L-aspartate in the mitochondrion. aspartate transaminase (EC 2.6.1.1), encoded by Hanpo2_15884 or Hanpo2_96725. PMID 1482685. KEGG R00355.
- 2-oxoglutarate + erythro-4-hydroxy-L-glutamic acid => 4-hydroxy-2-oxoglutarate + L-glutamate in the mitochondrion. L-erythro-4-hydroxyglutamate:2-oxoglutarate aminotransferase (EC 2.6.1.1), encoded by Hanpo2_15884 or Hanpo2_96725.
- acetyl-CoA + L-glutamate <=> CoA + H+ + N-acetyl-L-glutamate in the mitochondrion. N-acteylglutamate synthase (EC 2.3.1.1, 2.3.1.35), encoded by Hanpo2_93702. KEGG R00259.
- ATP + N-acetyl-L-glutamate => ADP + N-acetyl-L-gamma-glutamyl phosphate in the mitochondrion. acetylglutamate kinase (EC 1.2.1.38, 2.7.2.8), encoded by Hanpo2_16445. KEGG R02649.